direct black 3
Mus musculus, Comparative Toxicogenomics Database, MeSH C015844

Direct black 3 results in increased activity of protein:
- Nfe2l2 (PMID 30203046)
